Pullulan
KEGG compound C00480

## Properties
* Formula: (C36H60O30)n

## Comment
* Same as: D05363

## Cross-references
* CAS: 9057-02-7
* PubChem: 3763
* NIKKAJI: J209.248D
